Ortholog: microRNA 106
KEGG ortholog K17034
Symbol: MIR106

Pathways:
- MicroRNAs in cancer (map05206)

Functional classification:
- KEGG Orthology (KO) > Brite Hierarchies > Protein families: signaling and cellular processes > Exosome
- KEGG Orthology (KO) > Brite Hierarchies > RNA family > Non-coding RNAs
- Exosome > Exosomal RNA > Exosomal RNA of breast milk
- Exosome > Exosomal RNA > Exosomal RNA of lung cancer cells
- Non-coding RNAs > Other eukaryotic RNA > Micro RNA

Genes in model organisms:
- Homo sapiens (human): MIR106A, MIR106B
- Mus musculus (house mouse): Mir106b
- Rattus norvegicus (rat): Mir106a, Mir106b

References:
- Olive V et al. mir-17-92: a polycistronic oncomir with pleiotropic functions. Immunol Rev 253:158-66 (2013) doi:10.1111/imr.12054
- Landais S et al. Oncogenic potential of the miR-106-363 cluster and its implication in human T-cell leukemia. Cancer Res 67:5699-707 (2007) doi:10.1158/0008-5472.CAN-06-4478
- Kan T et al. The miR-106b-25 polycistron, activated by genomic amplification, functions as an oncogene by suppressing p21 and Bim. Gastroenterology 136:1689-700 (2009) doi:10.1053/j.gastro.2009.02.002
